Mcm4 (MGI:MGI:103199)
GO-CAM causal activity model. Organism: Mus musculus.

Annotated activities:
- Mcm4 acts causally upstream of or within DNA replication [PMID 15917436]
- Mcm4 has protein binding; input Mcm6 [PMID 15917436]
- Mcm4 has protein binding; input Mcm7 [PMID 15917436]
- Mcm4 has single-stranded DNA binding; input Mcm7 [PMID 15917436]
- Mcm4 has single-stranded DNA binding; input Mcm6 [PMID 15917436]
Other statements:
- Mcm4 (contributes to DNA helicase activity) [PMID 15917436]